5-(3'-Carboxy-3'-oxopropyl)-4,6-dihydroxypicolinate
KEGG compound C05656
Also called: 5-(gamma-Carboxy-gamma-oxopropyl)-4,6-dihydroxypicolinate

[Properties]
Formula: C10H9NO7
Exact mass: 255.0379
Mol weight: 255.18

[Reactions]
5-(3'-Carboxy-3'-oxopropenyl)-4,6-dihydroxypicolinate + NADPH + H+ <=> 5-(3'-Carboxy-3'-oxopropyl)-4,6-dihydroxypicolinate + NADP+ (R04910, EC 1.3.1.-)
5-(2'-Formylethyl)-4,6-dihydroxypicolinate + CO2 <=> 5-(3'-Carboxy-3'-oxopropyl)-4,6-dihydroxypicolinate (R04918)

[Pathways]
Tryptophan metabolism (map00380)

[Cross-references]
PubChem: 7967
ChEBI: 2013 86005
J-GLOBAL: J2.756.696K
